XMP biosynthesis via salvage pathway in Streptococcus equi subsp. equi (strain 4047)

Class: Purine metabolism

Sub-pathway: XMP from xanthine
Step 1 of 1: Xanthine phosphoribosyltransferase, gene xpt (SEQ_1154), UniProt C0MBC1, EC 2.4.2.22
  XMP + diphosphate = xanthine + 5-phospho-alpha-D-ribose 1-diphosphate [RHEA:10800]
  Location: Cytoplasm
  Evidence for the pathway: by sequence model
